Reaction: PMF [side 1] + Arginyl-Arginine [side 1] = PMF [side 2] + Arginyl-Arginine [side 2]
Mass and charge balanced. Transport between compartments.
Compounds:
- PMF (MNXM01; mnx:PMF), H, charge 1, SMILES [H+]
- Arginyl-Arginine (MNXM744620; biggM:argarg), C12H28N8O3, charge 2, SMILES NC(=[NH2+])NCCC[C@@H](N)C(=O)N[C@@H](CCCNC(N)=[NH2+])C(=O)O

The same reaction in each source database:
- BiGG: H+ [cytosol] + Arginyl-Arginine [cytosol] = H+ [extracellular] + Arginyl-Arginine [extracellular]
- VMH: h [extracellular] + L-argininyl-L-arginine [extracellular] => h [cytosol] + L-argininyl-L-arginine [cytosol]

Names: Transport of ArgArg, Extracellular

Source identifiers: BiGG ARGARGt, VMH ARGARGt
MetaNetX MNXR154715
